Organism: Rhodopseudomonas palustris (strain BisB18)

Sub-pathway: protein N(6)-(lipoyl)lysine from octanoyl-[acyl-carrier-protein]
Step 1 of 2: Octanoyltransferase, gene lipB (RPC_3348), UniProt Q211P6, EC 2.3.1.181
  octanoyl-[ACP] + L-lysyl-[protein] = N(6)-octanoyl-L-lysyl-[protein] + holo-[ACP] + H(+) [RHEA:17665]
  Location: Cytoplasm
  Evidence for the pathway: by sequence model
Step 2 of 2: Lipoyl synthase, gene lipA (RPC_2572), UniProt Q214R4, EC 2.8.1.8
  [[Fe-S] cluster scaffold protein carrying a second [4Fe-4S](2+) cluster] + N(6)-octanoyl-L-lysyl-[protein] + 2 oxidized [2Fe-2S]-[ferredoxin] + 2 S-adenosyl-L-methionine + 4 H(+) = [[Fe-S] cluster scaffold protein] + N(6)-[(R)-dihydrolipoyl]-L-lysyl-[protein] + 4 Fe(3+) + 2 hydrogen sulfide + 2 5'-deoxyadenosine + 2 L-methionine + 2 reduced [2Fe-2S]-[ferredoxin] [RHEA:16585]
  Cofactors: [4Fe-4S] cluster
  Location: Cytoplasm
  Evidence for the pathway: by sequence model

Pathway: protein lipoylation via endogenous pathway (protein modification) in Rhodopseudomonas palustris (strain BisB18).
